MNXR201398: reaction in the MetaNetX namespace

Reaction: 2 reduced [NADPH--hemoprotein reductase] (MNXM1090405) + 6-deoxo-28-norcastasterone (MNXM1376329) + 2 O2 (MNXM735438) = 2 oxidized [NADPH--hemoprotein reductase] (MNXM1090406) + 28-norcastasterone (MNXM1376331) + 3 H2O (WATER)
Not balanced or not checked.
Compounds:
- reduced [NADPH--hemoprotein reductase] (MNXM1090405; rheaG:11964)
- 6-deoxo-28-norcastasterone (MNXM1376329; chebi:188995), C27H48O4, charge 0, SMILES CC(C)C[C@@H](O)[C@H](O)[C@@H](C)[C@H]1CC[C@H]2[C@@H]3CC[C@H]4C[C@H](O)[C@H](O)C[C@]4(C)[C@H]3CC[C@]12C
- O2 (MNXM735438; chebi:15379), O2, charge 0, SMILES O=O
- oxidized [NADPH--hemoprotein reductase] (MNXM1090406; rheaG:11965)
- 28-norcastasterone (MNXM1376331; chebi:188997), C27H46O5, charge 0, SMILES CC(C)C[C@@H](O)[C@H](O)[C@@H](C)[C@H]1CC[C@H]2[C@@H]3CC(=O)[C@H]4C[C@H](O)[C@H](O)C[C@]4(C)[C@H]3CC[C@]12C
- H2O (WATER; mnx:WATER), H2O, charge 0, SMILES [H]O[H]

The same reaction in each source database:
- Rhea 70147: 6-deoxo-28-norcastasterone + 2 reduced [NADPH--hemoprotein reductase] + 2 O2 = 28-norcastasterone + 2 oxidized [NADPH--hemoprotein reductase] + 3 H2O + 2 H(+)
